# FruR regulon

Organism: Pediococcus pentosaceus ATCC 25745
Source: RegPrecise 3
Regulator type: Transcription factor
Regulation mode: repressor
Size: 3 genes in 1 operons
Method: comparative genomics reconstruction; positions are relative to the first gene's start codon

Regulated operons:
Operon fruR-fruB-fruA
  Sites: TGAATTTTTTTGAATTAATT at -73 (score 5.9); TGAATTAATTTGATTGATTT at -63 (score 6.1)
  fruR (PEPE_1166): Fructose utilization transcriptional regulator FruR, DeoR family
  fruB (PEPE_1165): 1-phosphofructokinase (EC 2.7.1.56)
  fruA (PEPE_1164): Fructose-specific PTS, EIIABC component (EC 2.7.1.69)

Biological process: Fructose utilization
Effector: Fructose-6-phosphate
Regulator family: DeoR
Regulator locus tag: PEPE_1166
Regulog: FruR - Lactobacillaceae
